Interactions of the Eph/ephrin system in adenoid cystic carcinoma (AdCC)
Exploring the complex role of the Eph/Ephrin signaling in oral and maxillofacial cancers. Reydson Alcides de Lima-Souza, et al. Front Oncol. 2025;15(NA). PMC12104300, F2

Interactions of the Eph/ephrin system in adenoid cystic carcinoma (AdCC). The EphA2/ephrinA1 signaling pathway regulates tumor angiogenesis and is associated with advanced TNM stage, perineural invasion, and vascular invasion. EphA2 expression is increased in the solid pattern of basaloid AdCC, correlating with greater aggressiveness. EphA2 overexpression reduces cell proliferation, migration, and invasion in AdCC. The long non-coding RNA HCG11 regulates miR-1297, which negatively controls EphA2, contributing to tumor progression. Additionally, EphA2 modulates epithelial and mesenchymal markers, promoting epithelial-mesenchymal transition (EMT) in AdCC. The absence of ephrinA1 is associated with perineural spread. Overall, the Eph/ephrin axis influences tumor heterogeneity by regulating the expression of various family members, including EFNA1, EPHA2, EphrinA1, and EphA2. Created in BioRender. Egal, E. (2025) https://BioRender.com/f96q435

Text mining of the figure suggests these Homo sapiens genes: EPHA2, EFNA1, HCG11
